Fimbrin-like protein FimI (fimI, b4315, UniProt P39264)

Organism: Escherichia coli K-12 MG1655
General function: pilus assembly

Gene Ontology
Function: cell adhesion; pilus; pilus assembly